Protein: RGS16 (regulator of G protein signaling 16)
Species: Homo sapiens
Database: PhosphoSitePlus regulatory sites
Protein type: GAP; GAP, RGS
UniProt: O15492

Modified sites with a known effect (1):
- Y168 phosphorylation: TLMEKDSyPRFLKSP | domain RGS | function: activity, induced; protein stabilization | PMID 11602604; 12588871
